SCF(COI1) ubiquitin ligase complex, variant CUL1-RBX1B-ASK8
Organism: Arabidopsis thaliana
Complex Portal accession: CPX-1456
Also called: Cullin-Really Interesting New Gene E3 Ligase 1; Cullin-RING E3 ubiquitin ligase 1; SCF-COI1 ubiquitin-ligase complex; CRL1 complex; Cullin-RING Ligase 1 complex; Cullin-RING ubiquitin Ligase 1 complex
Assembly: Heterotetramer

SCF(COI1) is a member of the SCF (Skp1-Cullin-F-box) E3 ubiquitin ligase family, which catalyse the last step of ubiquitination cascade, promoting transfer of ubiquitin from an E2 enzyme to form a covalent bond with a substrate lysine. It perceives jasmonate signal and degrades Jasmonate ZIM Domain (JAZ) proteins, which repress the transcription factor MYC2 (Q39204) that binds to cis-acting elements of jasmonate response genes.

Properties: CUL1 is rigid and elongated and functions as a scaffold in the complex. ASK8 binds to the N-terminal Cullin repeat region 1 of CUL1 (CR1) and acts as an adapter recruiting the F-box protein COI1 which binds jasmonate and the substrate JAZ proteins. RBX1B binds to the C-terminal cullin-homology domain of CUL1 (CH) and recruits the E2 enzyme. N-terminal tri-helical F-box motif of COI1 binds to ASK8 via its C-terminal horseshoe-shaped solenoid domain formed by 18 tandem leucine-rich repeats (LRR). The top surface of the COI1 LRR domain has three long intra-repeat loops (loop-2, loop-12 and loop-14) that are involved in hormone and polypeptide substrate binding. The short Glu200-Val220 sequence of JAZ family protein TIFY10A (Q9LMA8) functions as the JAZ1 degron. Inositol pentakisphosphate functions as a cofactor of COI1 and potentiates jasmonate perception by the complex.

Gene Ontology: SCF ubiquitin ligase complex (GO:0019005); jasmonic acid mediated signaling pathway (GO:0009867); response to jasmonic acid (GO:0009753)

Components:
jasmonates (CHEBI:24937), 1 copy
zinc(2+) (CHEBI:29105), 3 copies
COI1 (Coronatine-insensitive protein 1, UniProt O04197), 1 copy
CUL1 (Cullin-1, UniProt Q94AH6), 1 copy
ASK8 (SKP1-like protein 8, UniProt Q9LSY1), 1 copy
RBX1B (RING-box protein 1b, UniProt Q9M2B0), 1 copy

EC: 2.3.2.27
Evidence: biological system reconstruction evidence based on inference from background scientific knowledge used in manual assertion (ECO:0005547)
References: PMID 21554755, PMID 20927106